Left side:
- dodecanoyl-[ACP]: GENERIC:9644; reactive part dodecanoyl-pantetheine-4-phosphoryl-serine residue (CHEBI:65264)
- malonyl-[ACP]: GENERIC:9623; reactive part O-(S-malonylpantetheine-4'-phosphoryl)-L-serine residue (CHEBI:78449)
- H(+) [hydron]: CHEBI:15378; formula H, charge 1; SMILES [H+]
Right side:
- 3-oxotetradecanoyl-[ACP]: GENERIC:9645; reactive part O-(S-3-oxotetradecanoylpantetheine-4'-phosphoryl)-L-serine residue (CHEBI:78473)
- holo-[ACP]: GENERIC:9685; reactive part O-(pantetheine-4'-phosphoryl)-L-serine residue (CHEBI:64479)
- CO2 [carbon dioxide]: CHEBI:16526; formula CO2, charge 0; SMILES O=C=O
Reaction SMILES (left to right): *N[C@@H](COP(=O)([O-])OCC(C)(C)[C@@H](O)C(=O)NCCC(=O)NCCSC(=O)CCCCCCCCCCC)C(*)=O.*N[C@@H](COP(=O)([O-])OCC(C)(C)[C@@H](O)C(=O)NCCC(=O)NCCSC(=O)CC(=O)[O-])C(*)=O.[H+]>>*N[C@@H](COP(=O)([O-])OCC(C)(C)[C@@H](O)C(=O)NCCC(=O)NCCSC(=O)CC(=O)CCCCCCCCCCC)C(*)=O.*N[C@@H](COP(=O)([O-])OCC(C)(C)[C@@H](O)C(=O)NCCC(=O)NCCS)C(*)=O.O=C=O
Status: approved, chemically balanced.

Enzymes curated in Swiss-Prot (12 proteins, 8 organisms):
- Arabidopsis thaliana (Mouse-ear cress): KAS, 3-oxoacyl-[acyl-carrier-protein] synthase, mitochondrial (Q8L3X9; physiological direction left-to-right; experimental; PMID:28202596)
- Escherichia coli (strain K12): fabB, 3-oxoacyl-[acyl-carrier-protein] synthase 1 (P0A953; physiological direction left-to-right; experimental; PMID:22017312, PMID:9013860); fabF, 3-oxoacyl-[acyl-carrier-protein] synthase 2 (P0AAI5; physiological direction left-to-right; experimental; PMID:22017312, PMID:9013860)
- Homo sapiens (Human): FASN, Fatty acid synthase (P49327; physiological direction left-to-right; experimental; PMID:7567999, PMID:8962082, PMID:9356448); OXSM, 3-oxoacyl-[acyl-carrier-protein] synthase, mitochondrial (Q9NWU1; physiological direction left-to-right; experimental; PMID:15668256)
- Mus musculus (Mouse): Fasn, Fatty acid synthase (P19096; physiological direction left-to-right; experimental; PMID:31811668); Oxsm, 3-oxoacyl-[acyl-carrier-protein] synthase, mitochondrial (Q9D404; physiological direction left-to-right; by similarity)
- Bos taurus (Bovine): OXSM, 3-oxoacyl-[acyl-carrier-protein] synthase, mitochondrial (Q0VCA7; physiological direction left-to-right; by similarity); FASN, Fatty acid synthase (Q71SP7; physiological direction left-to-right; curator inference; PMID:16772574)
- Gallus gallus (Chicken): FASN, Fatty acid synthase (P12276; physiological direction left-to-right; by similarity)
- Rattus norvegicus (Rat): Fasn, Fatty acid synthase (P12785; physiological direction left-to-right; by similarity)
- Schizosaccharomyces pombe (strain 972 / ATCC 24843) (Fission yeast): SPBC887.13c, Putative 3-oxoacyl-[acyl-carrier-protein] synthase, mitochondrial (O94297; physiological direction left-to-right; by similarity)

Literature: PMID:7567999, PMID:15668256, PMID:9356448, PMID:22017312, PMID:8962082, PMID:9013860

These participants make up RHEA:41884: dodecanoyl-[ACP] + malonyl-[ACP] + H(+) = 3-oxotetradecanoyl-[ACP] + holo-[ACP] + CO2
Gene Ontology function: GO:0004315 3-oxoacyl-[acyl-carrier-protein] synthase activity
Cross-references: EcoCyc RXN-9535; MetaCyc RXN-9535; KEGG R04726
Specific form of: a fatty acyl-[ACP] + malonyl-[ACP] + H(+) = a 3-oxoacyl-[ACP] + holo-[ACP] + CO2 (RHEA:22836)
